Curated chemical-gene interactions, Comparative Toxicogenomics Database
Organism: Mus musculus

Interactions in context:
- [APP protein mutant form co-treated with PSEN1 protein mutant form] results in decreased abundance of the compound (PMID 39172838)
- PF-06840003 inhibits the reaction [[APP protein mutant form co-treated with PSEN1 protein mutant form] results in decreased abundance of the compound] (PMID 39172838)

Effects on cell and tissue processes:
- [arsenite affects amino acid metabolic process] which results in increased abundance of the compound, in Serum (PMID 38703806)
- [arsenite affects amino acid metabolic process] which results in increased abundance of the compound, in Lung (PMID 38703806)
- [Doxorubicin affects amino acid metabolic process] which affects the abundance of the compound, in Serum (PMID 36587877)
- [fuzi drug herbal co-treated with Huang Qi] affects the reaction [[Doxorubicin affects amino acid metabolic process] which affects the abundance of the compound], in Serum (PMID 36587877)
- [Glucose affects amino acid metabolic process] which results in increased abundance of the compound, in Islets of Langerhans (PMID 40638403)
- [[Glucose co-treated with imeglimin] affects amino acid metabolic process] which results in increased abundance of the compound, in Islets of Langerhans (PMID 40638403)
- H3B-120 inhibits the reaction [[arsenite affects amino acid metabolic process] which results in increased abundance of the compound], in Serum (PMID 38703806)
- H3B-120 inhibits the reaction [[arsenite affects amino acid metabolic process] which results in increased abundance of the compound], in Lung (PMID 38703806)
- Huang Qi affects the reaction [[Doxorubicin affects amino acid metabolic process] which affects the abundance of the compound], in Serum (PMID 36587877)
- [[Vehicle Emissions results in increased abundance of Particulate Matter] which affects amino acid metabolic process] which results in increased abundance of the compound, in Myocytes, Cardiac, Cell Line (PMID 36246901)
- [Atrazine affects ornithine metabolic process] which results in decreased abundance of the compound, in Liver (PMID 33485040)

Compound: Ornithine (MeSH D009952)
